A compound

[Properties]
Formula: C15H21NO3
Exact mass: 263.1521
Mol weight: 263.33

[Pathways]
Phenazine biosynthesis (map00405)
Metabolic pathways (map01100)
Biosynthesis of secondary metabolites (map01110)

[Modules]
PQS (Pseudomonas quinolone signal) degradation, HHQ => PQS => anthranilate (M01066)

Name of this compound: N-Octanoylanthranilate
KEGG compound C23184
Also called: N-Octanoylanthranilic acid; 2-(Octanoylamino)benzoic acid

[Cross-references]
PubChem: 530451548
